Text mining of the figure suggests these Homo sapiens genes: IL10RB, TYK2, SOCS1, STAT2, IRF3, USP18, MX1, IFNL2, IFNL3, IFNL4

Caption: Type III IFN signaling pathway. Viral infection is sensed by pattern recognition receptors (PRRs), which induce IFN-λ production via various signaling pathways. IFN-λs bind to the heterodimeric IFN-λ receptor (IFNLR), which consists of IL28RA and IL10RB subunits. Upon binding, a JAK–STAT signaling cascade induces hundreds of IFN-stimulated genes (ISGs). RLR, RIG-1-like receptor; TLR, toll-like receptors; NF-κB, nuclear factor kappa-light-chain-enhancer of activated B cells; IL28RA, interleukin 28 receptor alpha; IL10RB, interleukin 10 receptor beta; JAK1, Janus Kinase 1; TYK2, tyrosine kinase 2; STAT, signal transducer and activator of transcription; IRF, interferon regulatory factor; ISRE, interferon-stimulated response element; MX1, interferon-induced GTP-binding protein Mx1; OAS1, 2′-5′-oligoadenylate synthetase.
Paper: Interferon Lambda: Modulating Immunity in Infectious Diseases. Mohammedyaseen Syedbasha, et al. Front Immunol. 2017;8:119. PMC5328987, Figure 1
Pathway figure: Type III IFN signaling pathway
